Relations of Homo sapiens CYP2C9 in KEGG, through Pathway Commons
The pairs below are inferred automatically from reactions and complexes. Any citations are for those, not for the pair itself.

CYP2C9 catalyses a step that follows the step catalysed by ACOT4.